FLI1 (Friend leukemia virus integration 1)
Signalling relations curated in SPIKE. Organism: Homo sapiens.

- Member of: ETS TFs (family)
- Upstream: CREB1 activates (+) FLI1 by transcription regulation. CREB1 TF target genes [Sherman 2010, PMID 20864035]
- Downstream: FLI1 activates (+) BCL2 by transcription regulation [Lesault 2002, PMID 11847117]
- Interacts with: SMAD9 (IP) [PMID 15231748, 16189514]; GATA1 (IP) [PMID 16189514]